O‐GlcNAcylation regulates autophagy initiation and phagophore formation
Regulatory mechanism of O‐linked N‐acetylglucosamine protein modification on autophagy in cancer. Yizhan Li, et al. Clin Transl Med. 2026 Jan;16(1). PMC12808929, F3

O‐GlcNAcylation regulates autophagy initiation and phagophore formation. This figure illustrates the key regulatory nodes of O‐GlcNAcylation during the autophagy initiation stage. OGT‐mediated O‐GlcNAcylation can directly or indirectly modulate core kinases and scaffold proteins within the pathway. A mutual inhibition exists between OGT/O‐GlcNAcylation and AMPK, whereas a mutual promotion occurs between OGT/O‐GlcNAcylation and mTOR, together forming a fine‐tuned nutrient‐sensing network. Elevated OGT/O‐GlcNAcylation levels can activate mTOR by inhibiting AMPK activity, activating Akt or directly stimulating mTOR, thereby suppressing ULK1 complex activation and inhibiting autophagy initiation. ULK1 itself is also a target of O‐GlcNAcylation. O‐GlcNAcylation of ULK1 stabilises/activates ULK1 or enhances ULK1‐mediated phosphorylation of BECN1 at Ser15, thereby promoting autophagy initiation. Additionally, O‐GlcNAcylation of BCL‐2 promotes its interaction with BECN1, leading to inhibition of autophagy initiation. Arrows indicate activation or promotion; bar‐headed lines (‘T’ shape) represent inhibition or blockade. Key O‐GlcNAcylation sites shown include: AMPK (not specified), Raptor (Thr700), AKT (not specified), ULK1 (Thr754, Ser409), BECN1 (not specified) and BCL‐2 (not specified)

Possible Homo sapiens genes, matched automatically to the figure's text: OGT, MTOR, ATG13, ULK1, BECN1
